Zur regulon
Methylobacillus flagellatus KT, RegPrecise 3

Biological process: Zinc homeostasis
Effector: Zinc ion, (Zn2+)
Regulator family: FUR
Regulator locus tag: Mfla_1233
Regulog: Zur - Various betaproteobacteria
Regulator type: Transcription factor
Regulation mode: repressor
Size: 10 genes in 3 operons
Method: comparative genomics reconstruction; positions are relative to the first gene's start codon

Regulated operons:
Operon rpmJ2
  Site: AATATGCAACAATGTTGCAATTT at -73 (score 6.1)
  rpmJ2 (Mfla_1288): 50S ribosomal protein L36 paralog
Operon dksA2-yciC2-yciC3
  Sites: TAATTGCAACATAGTTGCATATA at -72 (score 6.6); AAAATGCAACATTGTTGCATTAT at -34 (score 7)
  dksA2 (Mfla_1232): DnaK suppressor protein
  yciC2 (Mfla_1231): Putative zinc chaperone, COG0523 family
  yciC3 (Mfla_1230): Putative zinc chaperone, COG0523 family
Operon omr-zip-PF10986-COG1124-COG0577-PF11736
  Site: AATATGCCACAATGTTGCATTAC at -11 (score 6.4)
  omr (Mfla_0708): Predicted zinc-related TonB-dependent outer membrane transporter
  zip (Mfla_0707): Zinc transporter, ZIP family
  PF10986 (Mfla_0706): Predicted ABC transport system, substrate-binding protein
  COG1124 (Mfla_0705): Predicted ABC transport system, ATP-binding protein
  COG0577 (Mfla_0704): Predicted ABC transport system, permease protein
  PF11736 (Mfla_0703): Lipoprotein, putative
